1-deoxy-D-xylulose 5-phosphate biosynthesis in Shigella sonnei (strain Ss046)

Class: Metabolic intermediate biosynthesis

Sub-pathway: 1-deoxy-D-xylulose 5-phosphate from D-glyceraldehyde 3-phosphate and pyruvate
Step 1 of 1: 1-deoxy-D-xylulose-5-phosphate synthase, gene dxs (SSON_0397), UniProt Q3Z4Y9, EC 2.2.1.7
  D-glyceraldehyde 3-phosphate + pyruvate + H(+) = 1-deoxy-D-xylulose 5-phosphate + CO2 [RHEA:12605]
  Cofactors: Mg(2+), thiamine diphosphate
  Evidence for the pathway: by sequence model
